Type: protein
Organism: Homo sapiens

Targets:
1. [this protein] up-regulates CCNB1 by binding. PMID 11331587
2. [this protein] down-regulates the activity of SMO by binding. PMID 12192414, PMID 14556242
3. [this protein] is a component of CDON/BOC/[this protein] (complex). PMID 21664576

Regulator: PTCH1
Identifier: Q13635
Protein name: Protein patched homolog 1